IQGAP1: innate immunity interactions
Curated in InnateDB. Organism: Homo sapiens.

- AKAP5 physically interacts with IQGAP1 (physical interaction). pull down, PMID 12938160; coimmunoprecipitation, PMID 12938160
- CALM1 interacts with IQGAP1 (physical association). coimmunoprecipitation, epithelial cell, breast adenocarcinoma cell line, PMID 9182573; pull down, epithelial cell, breast adenocarcinoma cell line, PMID 12446675; anti bait coimmunoprecipitation, epithelial cell, breast adenocarcinoma cell line, PMID 10608854; affinity chromatography technology, PMID 18567582
- CDC42 interacts with IQGAP1 (physical association). affinity chromatography technology, PMID 12110184; affinity chromatography technology, PMID 8798539; affinity chromatography technology, PMID 8670801; coimmunoprecipitation, PMID 8798539; imaging technique, PMID 8798539; imaging technique, PMID 8670801; coimmunoprecipitation, PMID 8670801; coimmunoprecipitation, myeloblast, promyelocytic leukemia cell line, PMID 21876773; affinity chromatography technology, PMID 15655247
- Complex of 3 interactors (physical association). anti bait coimmunoprecipitation, astrocyte, glioma cell line, PMID 12377780
- Complex of 3 interactors (physical association). coimmunoprecipitation, epithelial cell, embryonic kidney cell line, PMID 11734550
- Complex of 4 interactors (physical association). anti bait coimmunoprecipitation, astrocyte, glioma cell line, PMID 12377780
- Complex of 9 interactors (physical association). coimmunoprecipitation, myeloblast, promyelocytic leukemia cell line, PMID 21876773
- IQGAP1 interacts with CXCR2 (physical association). coimmunoprecipitation, myeloblast, promyelocytic leukemia cell line, PMID 21876773
- IQGAP1 interacts with EPB41 (physical association). anti bait coimmunoprecipitation, endothelial cell, endothelial cell line, PMID 21750196; pull down, endothelial cell, endothelial cell line, PMID 21750196
- IQGAP1 interacts with ERBB2 (physical association). pull down, epithelial cell, breast adenocarcinoma cell line, PMID 21724847; anti bait coimmunoprecipitation, epithelial cell, breast adenocarcinoma cell line, PMID 21724847
- IQGAP1 interacts with SMG9 (physical association). anti bait coimmunoprecipitation, epithelial cell, cervical cancer cell line, PMID 21640080
- IQGAP1 interacts with YWHAZ (physical association). pull down, PMID 15161933; pull down, epithelial cell, cervical cancer cell line, PMID 16161933
- IQGAP1 physically interacts with CDC42 (physical interaction). pull down, PMID 8798539; pull down, PMID 8670801; pull down, PMID 8702968; pull down, PMID 9182573; pull down, PMID 9535855; pull down, PMID 17563371
- IQGAP1 physically interacts with CXCR2 (physical interaction). pull down, PMID 21876773
- IQGAP1 physically interacts with Ctnnb1 (physical interaction). gst pull down, PMID 10473551
- IQGAP1 physically interacts with IQGAP1 (physical interaction). pull down, PMID 11238950
- ISG15 interacts with IQGAP1 (physical association). affinity chromatography technology, PMID 16009940; unspecified method, epithelial cell, cervical cancer cell line, PMID 16009940
- KDR interacts with IQGAP1 (physical association). anti bait coimmunoprecipitation, endothelial cell, umbilical vein endothelial cell line, PMID 15217908; affinity chromatography technology, PMID 19050761
- MAPK1 physically interacts with IQGAP1 (physical interaction). coimmunoprecipitation, epithelial cell, ovary adenocarcinoma cell line, PMID 15655247
- RAC1 interacts with IQGAP1 (physical association). affinity chromatography technology, PMID 12110184; affinity chromatography technology, PMID 8670801; anti bait coimmunoprecipitation, endothelial cell, umbilical vein endothelial cell line, PMID 15217908
- RNF2 interacts with IQGAP1 (physical association). anti bait coimmunoprecipitation, epithelial cell, prostate gland, PMID 24457600; affinity chromatography technology, PMID 24457600
- S100B interacts with IQGAP1 (physical association). affinity chromatography technology, PMID 12377780; anti bait coimmunoprecipitation, astrocyte, glioma cell line, PMID 12377780
- STAU1 interacts with IQGAP1 (physical association). tandem affinity purification, epithelial cell, embryonic kidney cell line, PMID 16049941; affinity chromatography technology, PMID 23125841
- Ubiquitination reaction involving IQGAP1 and UBB (ubiquitination reaction). ubiquitinase assay, T cell, T-lymphocyte cell line, PMID 24816145